Reaction: 3-dehydroquinate hydro-lyase
KEGG reaction R03084

[Equation]
3-Dehydroquinate <=> 3-Dehydroshikimate + H2O

[Compounds]
H2O (C00001, H2O)
3-Dehydroquinate (C00944, C7H10O6)
3-Dehydroshikimate (C02637, C7H8O5)

[Substrate-product pairs]
3-Dehydroquinate / 3-Dehydroshikimate (RC00848)

[Pathways]
Phenylalanine, tyrosine and tryptophan biosynthesis (map00400)
Metabolic pathways (map01100)
Biosynthesis of secondary metabolites (map01110)
Biosynthesis of amino acids (map01230)

[Modules]
Shikimate pathway, phosphoenolpyruvate + erythrose-4P => chorismate (M00022)

[Enzymes]
3-dehydroquinate dehydratase (EC 4.2.1.10)

[Orthologs]
3-dehydroquinate dehydratase I (aroD, K03785): E. coli aroD
3-dehydroquinate dehydratase II (aroQ, qutE, K03786)
pentafunctional AROM polypeptide (ARO1, K13830): budding yeast ARO1
3-dehydroquinate dehydratase / shikimate dehydrogenase (aroDE, DHQ-SDH, K13832): Arabidopsis MEE32

[Cross-references]
RHEA: 21099
